SEC1 (SGD:S000002571)
Organism: Saccharomyces cerevisiae S288C
Type: Gene Ontology causal activity model

Annotated activities:
- SEC1 has SNARE binding [direct assay: PMID 10427089]
- SEC1 acts in positive regulation of vesicle fusion [direct assay: PMID 15466482]
- SEC1 acts in exocytosis [mutant phenotype: PMID 10427089]
- SEC1 acts in obsolete vesicle docking involved in exocytosis [physical interaction: PMID 10427089]
Other statements:
- SEC1 (located in cell periphery) [high throughput direct assay: PMID 26928762]
- SEC1 (located in cellular bud neck) [high throughput direct assay: PMID 26928762]
- SEC1 (located in cellular bud tip) [direct assay: PMID 10427089]
- SEC1 (located in plasma membrane) [direct assay: PMID 15466482]